A lipid-related gene of Caenorhabditis elegans (LIPID MAPS Proteome Database).

Disruption Phenotype: Disrupted defecation rhythm with reduced pharyngeal pumping in the presence of food resulting in constipation. Disrupted reversal/avoidance response to nose touch. Hermaphrodites display endomitotic oocytes following spermathecal dilation defect and defective ovulation. Loss of male fertility due to defects in turning behavior, spicule insertion and sperm transfer. {ECO:0000269 PubMed:11950942, ECO:0000269 PubMed:15194811, ECO:0000269 PubMed:15958491, ECO:0000269 PubMed:19730689}.
Function: Receptor for inositol 1,4,5-trisphosphate, a second messenger that regulates intracellular calcium homeostasis. Binds in vitro to both inositol 1,4,5-trisphosphate (1,4,5-InsP3) and inositol 2,4,5-trisphosphate (2,4,5-InsP3) with high affinity and does not discriminate between the phosphate at 1 or 2 position. Can also bind inositol 1,3,4,5-tetrakisphosphate (1,3,4,5-InsP4) and inositol 4,5-bisphosphate (4,5-InsP2), but with lower affinity. Acts as a timekeeper/rhythm generator via calcium signaling, affecting the defecation cycle and pharyngeal pumping. Affects normal hermaphrodite and male fertility as a participant in intracellular signaling by acting downstream of let-23/lin-3 which regulates ovulation, spermathecal valve dilation and male mating behavior. Important for early embryonic development; controls epidermal cell migration and may also regulate filopodial protrusive activity during epithelial morphogenesis. Component of inositol trisphosphate (IP3)-mediated downstream signaling pathways that controls amphid sensory neuronal (ASH)-mediated response to nose touch and benzaldehyde but not other ASH-mediated responses. {ECO:0000269 PubMed:10499793, ECO:0000269 PubMed:10610772, ECO:0000269 PubMed:11553721, ECO:0000269 PubMed:11950942, ECO:0000269 PubMed:12062062, ECO:0000269 PubMed:15133127, ECO:0000269 PubMed:15194811, ECO:0000269 PubMed:15498499, ECO:0000269 PubMed:15958491, ECO:0000269 PubMed:16186564, ECO:0000269 PubMed:16267094, ECO:0000269 PubMed:18369461, ECO:0000269 PubMed:19730689, ECO:0000269 PubMed:21191812, ECO:0000269 PubMed:23671426, ECO:0000269 PubMed:9491893}.
Similarity: Belongs to the InsP3 receptor family.
Similarity: Contains 4 MIR domains. {ECO:0000255 PROSITE- ProRule:PRU00131}.
Subcellular Location: Endoplasmic reticulum membrane ; Multi- pass membrane protein {ECO:0000250 UniProtKB:P11881, ECO:0000269 PubMed:10610772, ECO:0000269 PubMed:15498499}.
Subunit: Interacts with myo-1, myo-2, unc-54/myo-4 and nmy-2. Also interacts with iri-1. {ECO:0000269 PubMed:12062062, ECO:0000269 PubMed:15133127}.
Tissue Specificity: Isoform a is expressed in the anterior cells of the pharyngeal terminal bulb, vulva, rectal epithelial cells, spicule protractor muscles of the proctodeum and male-specific neuron CP8 or CP9. Isoform d is expressed in the spermatheca, excretory cell, amphid socket cells, PDA motor neuron, spicule retractor muscles, gubernaculum retractor muscles, posterior oblique muscles, diagonal muscles and the vas deferens. Also expressed in the intestine, pharynx, pharyngeal isthmus, pharyngeal intestinal valve, somatic gonad, hypodermal cells of the vulva, uterine sheath cells, tail, head, LUA motor neuron and the embryonic epidermis (at protein level). {ECO:0000269 PubMed:10499793, ECO:0000269 PubMed:10610772, ECO:0000269 PubMed:11237590, ECO:0000269 PubMed:15498499, ECO:0000269 PubMed:15958491}.
GO function: inositol 1,4,5-trisphosphate-sensitive calcium-release channel activity (ISS); myosin binding (IPI)
GO process: defecation (IMP); embryonic morphogenesis (IMP); inositol phosphate-mediated signaling (ISS); male mating behavior (IMP); multicellular organismal reproductive process (IGI); muscle contraction (IMP); oocyte maturation (IGI); positive regulation of cytosolic calcium ion concentration (IDA); programmed cell death (IGI); regulation of cell migration (IMP); regulation of filopodium assembly (IMP); regulation of pharyngeal pumping (IMP); rhythmic behavior (IMP); sperm ejaculation (IMP)
GO component: endoplasmic reticulum (IDA); integral component of membrane (IEA); membrane (IDA)
Domains: Inositol 1,4,5-trisphosphate-binding protein receptor; Inositol 1,4,5-trisphosphate/ryanodine receptor; Ion transport domain; MIR_motif; RIH (RyR and IP3R Homology) domain; RyR/IP3R Homology associated domain; Ryanodine receptor-related

This is itr-1, Protein ITR-1 (Caenorhabditis elegans).